# TIF1gamma-SMAD2-SMAD3 complex

Organism: Homo sapiens
Source: CORUM
Cell line: HeLa cell extracts
Purification: anti bait coimmunoprecipitation
Reference: PMID 16751102

Formation of complex is dependent on TGFbeta. TIF1gamma selectively binds receptor-posphorylated SMAD2 and SMAD3 in competition with SMAD4.

Subunits (3):
- SMAD3 (SMAD family member 3): Mothers against decapentaplegic homolog 3
- TRIM33 (tripartite motif containing 33): E3 ubiquitin-protein ligase TRIM33
- SMAD2 (SMAD family member 2): Mothers against decapentaplegic homolog 2

Functions: nucleus; regulation of DNA-templated transcription; transforming growth factor beta receptor signaling pathway; hemopoiesis; regulation of RNA biosynthetic process
